Phosphorylation on a Cys residue

Organism: Bacillus subtilis 168
Source: SubtiWiki functional category

Parent categories: Groups of genes > Phosphoproteins

Genes and their functions:
- bglP (BSU_39270): beta-glucoside uptake and phosphorylation, control of licT activity
- fruA (BSU_14400): fructose uptake and phosphorylation
- gamP (BSU_02350): glucosamine uptake and phosphorylation
- gmuB (BSU_05810): glucomannan uptake and phosphorylation
- licB (BSU_38590): lichenan uptake and phosphorylation, control of LicR activity
- licR (BSU_38600): regulation of lichenan utilization
- malP (BSU_08200): maltose uptake and phosphorylation
- manP (BSU_12010): mannose uptake and phosphorylation, control of manR activity
- mtlA (BSU_03981): mannitol uptake and phosphorylation, control of mtlR activity
- mtlR (BSU_04160): regulation of mannitol utilization
- murP (BSU_01680): N-acetyl muramic acid uptake and phosphorylation
- nagP (BSU_07700): N-acetylglucosamine uptake and phosphorylation
- ptsG (BSU_13890): glucose transport and phosphorylation, control of glcT activity
- sacP (BSU_38050): sucrose uptake and phosphorylation, control of sacT activity
- sacX (BSU_38410): sucrose uptake and phosphorylation, control of sacY activity
- treP (BSU_07800): trehalose uptake and phosphorylation
